Pathway figure: Vascular Disease in Pre-Diabetes: New Insights Derived from Systems Biology
Paper: Vascular Disease in Pre-Diabetes: New Insights Derived from Systems Biology. Randy S. Sprague, et al. Mo Med. 2010 Jul-Aug;107(4):265-269. PMC3366458
Candidate Homo sapiens genes, from OCR of the figure and alias matching: PRKACG, PRKACA, PRKACB, CFTR, MFAP1, PDE3B, PRKAR1B, PRKAR1A, DYM, PRKAR2B, PRKAR2A

Caption: Proposed mechanism by which erythrocytes participate in the matching of oxygen (O2) supply with demand in skeletal muscle. When O2 demand in the tissue increases, oxygen is released from erythrocytes. The fall in oxygen saturation (SO2) of hemoglobin results in activation of the heterotrimeric G-protein, Gi. This initiates a signal transduction pathway leading to activation of adenylyl cyclase, increases in 3′5′-adenosine monophosphate (cAMP), activation of protein kinase A (PKA) and the cystic fibrosis transmembrane conductance regulator (CFTR) and, ultimately, adenosine triphosphate (ATP) release. The released ATP binds to purinergic receptors (PR) on the endothelium (Endo) which induces the production of vasodilators that relax smooth muscle (SMC) inducing a vasodilation which is conducted upstream. Insulin inhibits ATP release by binding to receptors on the erythrocyte membrane (IR) activating a phosphodiestease (PDE3) that enhances the breakdown of cAMP (see text for additional detail).
